Snx10: innate immunity interactions
Curated in InnateDB. Organism: Mus musculus.

- Snx10 interacts with Irf8 (physical association; Snx10 dna). chromatin immunoprecipitation array, macrophage, ascites, PMID 21731497
- Snx10 interacts with Tal1 (physical association; Snx10 dna). chromatin immunoprecipitation assay, hematopoietic progenitor cell, hematopoietic cell line, PMID 19346495
- Stat4 interacts with Snx10 (transcriptional regulation; Snx10 dna). chromatin immunoprecipitation array, CD4-positive helper T cell, PMID 19710469